lrp regulon
Pseudomonas aeruginosa PAO1, Abasy Atlas

Regulator gene: PA5308, leucine-responsive regulatory protein

Activated targets (3):
- lrp (PA5308), leucine-responsive regulatory protein: strong evidence
- dadA1 (PA5304), D-amino acid dehydrogenase small subunit: strong evidence
- dadX (PA5302), alanine racemase: strong evidence
